Regulon: RbkR regulon
Organism: Haloterrigena turkmenica DSM 5511
Source: RegPrecise 3
Regulator type: Transcription factor
Size: 2 genes in 1 operons
Method: comparative genomics reconstruction; positions are relative to the first gene's start codon
Biological process: Riboflavin biosynthesis
Effector: Flavin mononucleotide
Regulator family: [Other]
Regulator locus tag: Htur_2982
Regulog: RbkR - Halobacteriales

Regulated operons:
Operon rbkR-ribB
  Sites: CCATCACAGTTTTGGTACGC at -67 (score 4.5); GCATGCCACATTCGGTATGC at -49 (score 6)
  rbkR (Htur_2982): DNA-binding HTH domain in riboflavin kinase / CTP-dependent archaeal riboflavin kinase
  ribB (Htur_2983): 3,4-dihydroxy-2-butanone 4-phosphate synthase
